mycothiol oxidation

4 reactions in ModelSEED biochemistry, ordered through shared intermediates.

1. mycothiol:NAD+ oxidoreductase (rxn03981): NAD + 2 Mycothiol <=> NADH + H+ + Mycothione. EC 1.8.1.15; dG'0 3.1 +/- 1.5 kcal/mol (dGPredictor)
2. mycothiol:NADP+ oxidoreductase (rxn03982): NADP + 2 Mycothiol <=> NADPH + H+ + Mycothione. EC 1.8.1.15; dG'0 3.1 +/- 1.5 kcal/mol (dGPredictor)
3. mycothiol-disulfide reductase (rxn17268): 2 Mycothiol + NAD-P-OR-NOP <=> H+ + Mycothione + NADH-P-OR-NOP. EC 1.8.1.15
4. RXN1G-6.c (rxn26683): H2O2 + 2 Mycothiol => 2 H2O + Mycothione

Classes: Reductant Biosynthesis; Cofactor, Prosthetic Group, Electron Carrier, and Vitamin Biosynthesis